A human disease entry

[Pathogens]
- Brevundimonas vesicularis
- Brevundimonas diminuta
- Brevundimonas vancanneytii

The disease described above: Brevundimonas infection
KEGG disease H01151
Category: Bacterial infectious disease

Brevundimonas species are aerobic non-fermenting gram-negative bacilli. They are infrequently isolated from clinical samples and can cause opportunistic infections in patients with underlying diseases.

[Classification]
- Genome-based classification of infectious diseases > Bacterial infections > Infections caused by alpha proteobacteria

[References]
- Chi CY et al. Brevundimonas bacteremia: two case reports and literature review. Scand J Infect Dis 36:59-61 (2004) doi:10.1080/00365540310018879
- Estrela AB and Abraham WR. Brevundimonas vancanneytii sp. nov., isolated from blood of a patient with endocarditis. Int J Syst Evol Microbiol 60:2129-34 (2010) doi:10.1099/ijs.0.015651-0
- Pelletier JS et al. Brevundimonas vesicularis keratitis after laser in situ keratomileusis. J Cataract Refract Surg 36:340-3 (2010) doi:10.1016/j.jcrs.2009.07.050
- Ryan MP and Pembroke JT. Brevundimonas spp: Emerging global opportunistic pathogens. Virulence 9:480-493 (2018) doi:10.1080/21505594.2017.1419116
